Pathway figure: Phoenixin-20 stimulates the mRNA expression of GnRH, GnRH receptor, Kiss1 peptide, and GRP173 via the cAMP-PKA pathway and CREB phosphorylation mediated by the GPR173
Paper: Phoenixin—A Pleiotropic Gut-Brain Peptide. Martha A. Schalla, et al. Int J Mol Sci. 2018 Jun;19(6):1726. PMC6032287, F1
Possible Homo sapiens genes, matched automatically to the figure's text: GNRHR, EBP, GPR173, KISS1

Caption: Phoenixin-20 stimulates the mRNA expression of GnRH, GnRH receptor, Kiss1 peptide, and GRP173 via the cAMP-PKA pathway and CREB phosphorylation mediated by the GPR173. Abbreviations: ATP, adenosine triphosphate; cAMP, cyclic adenosine monophosphate; C/EBP, CCAAT/enhancer-binding protein; CREB, cAMP response element binding protein; GnRH, gonadotropin-releasing hormone; GnRH-R, gonadotropin-releasing hormone receptor; GRP173, G protein-coupled receptor 173; Oct-1, octamer transcription factor-1; PKA, protein kinase A; PPi, Pyrophosphate.
